homocysteine and cysteine interconversion

3 reactions in ModelSEED biochemistry, ordered through shared intermediates.

1. O-Succinyl-L-homoserine succinate-lyase (adding cysteine) (rxn15395): L-Cysteine + O-Succinyl-L-homoserine => Succinate + H+ + L-Cystathionine. EC 2.5.1.48, 4.2.99.9
2. L-cystathionine L-homocysteine-lyase (deaminating; pyruvate-forming) (rxn15166): H2O + L-Cystathionine <=> NH3 + Pyruvate + Homocysteine. EC 4.4.1.8; dG'0 -0.5 +/- 0.7 kcal/mol (eQuilibrator)
3. L-serine hydro-lyase (adding homocysteine; L-cystathionine-forming) (rxn15167): L-Serine + Homocysteine <=> H2O + L-Cystathionine. EC 4.2.1.22; dG'0 -6.2 +/- 0.7 kcal/mol (eQuilibrator)

Classes: L-cysteine Biosynthesis; Interconversions; Proteinogenic Amino Acid Biosynthesis; Activation/Inactivation/Interconversion; Amino Acid Biosynthesis

Contained in: superpathway of L-cysteine biosynthesis (fungi); superpathway of sulfur amino acid biosynthesis (Saccharomyces cerevisiae)